Actin-Binding Proteins in Cardiac Hypertrophy
Actin-Binding Proteins in Cardiac Hypertrophy. Congbin Pan, et al. Cells. 2022 Nov;11(22):3566. PMC9688942, F3

Proposed roles of cofilin-2 in cardiac hypertrophy. Neurohumoral factors (e.g., Ang II, ET 1 and leptin) lead to cofilin-2 phosphorylation through the RhoA/ROCK/LIMK signaling pathway. Phosphorylated cofilin-2 can lead to F-actin accumulation, which may subsequently contribute to cardiac hypertrophy through disrupting autophagy. In addition, it promotes the activation of ERK1/2 and p38, which contributes to the inhibition of autophagy and the reactivation of hypertrophy-related genes, which subsequently cause cardiac hypertrophy.

Automatic matches of the figure's words to Homo sapiens gene names (unchecked): RHOA, MTG1, ANGPT2, VPS51, ARHGEF2, SLC2A4RG, ACTA1, ACTA2, ACTB, ACTC1, ACTG1, ACTG2, MTOR, RPTOR, MAPK3, MAPK1, LIMK1, NPPA
